Reaction: 2-Deoxyfucosyl-aklavinone + dTDP = dTDP-2-deoxyfucose + aklavinone
Not balanced or not checked.
Compounds:
- 2-Deoxyfucosyl-aklavinone (MNXM1099679; sabiorkM:30109)
- dTDP (MNXM152; chebi:58369), C10H13N2O11P2, charge -3, SMILES CC1=CN([C@H]2C[C@H](O)[C@@H](COP(=O)([O-])OP(=O)([O-])[O-])O2)C(=O)NC1=O
- dTDP-2-deoxyfucose (MNXM1099680; sabiorkM:30110)
- aklavinone (MNXM6156; chebi:31181), C22H20O8, charge 0, SMILES CC[C@@]1(O)C[C@H](O)C2=C(C=C3C(=O)C4=C(C(=O)C3=C2O)C(O)=CC=C4)[C@H]1C(=O)OC

The same reaction in each source database:
- SABIO-RK: Aklavinone + dTDP-2-deoxyfucose = dTDP + 2-Deoxyfucosyl-aklavinone

Names: aklavinone 7-L-rhodosaminyltransferase
EC numbers: 2.4.1.326 (aklavinone 7-L-rhodosaminyltransferase)
Source identifiers: SABIO-RK 14313
MetaNetX MNXR172201
